Caption: Potential biosynthetic pathway of GDP-colitose () with gene names. The pathway commences with d-mannose-6-phosphate, which is converted from fructose-6-phosphate by the phosphomannose isomerase encoded by manA. The manA gene is located outside the O-antigen gene cluster (). Genes assigned to each step are based on sequence similarity described in the text. Pyr, pyridoxamine.
Paper: Sequencing of Escherichia coli O111 O-Antigen Gene Cluster and Identification of O111-Specific Genes. Lei Wang, et al. J Clin Microbiol. 1998 Nov;36(11):3182-3187. PMC105298, FIG. 3
Pathway figure: Potential biosynthetic pathway of GDP-colitose () with gene names
